Organism: Homo sapiens
Source: HumanCyc (gene list; steps from MetaCyc)

Reactions in order:
1. formaldehyde + a tetrahydrofolate => a 5,10-methylenetetrahydrofolate + H2O (EC 2.1.2; spontaneous)
2. a 5,10-methylenetetrahydrofolate + NADP+ <=> a 5,10-methenyltetrahydrofolate + NADPH (EC 1.5.1.5)
   enzyme: methylenetetrahydrofolate dehydrogenase, encoded by MTHFD1
3. 5,10-methenyltetrahydrofolate + H2O <=> H+ + 10-formyl-tetrahydrofolate (EC 3.5.4.9)
   enzyme: methenyltetrahydrofolate cyclohydrolase, gene not recorded (protein bifunctional methylenetetrahydrofolate dehydrogenase/cyclohydrolase mitochondrial precursor)
   enzyme: Methenyltetrahydrofolate cyclohydrolase, encoded by MTHFD2; located in mitochondrion; evidence: PMID 8218174, 2587219. Note: NAD-dependent methylene tetrahydrofolate dehydrogenase-cyclohydrolase; may provide formyltetrahydrofolate for formylmethionyl tRNA synthesis; involved in initiation of mitochondrial protein synthesis. Summary: This gene encodes a nuclear-encoded mitochondrial bifunctional enzyme with methylenetetrahydrofolate dehydrogenase and methenyltetrahydrofolate cyclohydrolase activities. The enzyme functions as a homodimer and is unique in its absolute requirement for magnesium and inorganic phosphate. Formation of the enzyme-magnesium complex allows binding of NAD. [PMID 11125071]
   enzyme: methenyltetrahydrofolate cyclohydrolase, encoded by MTHFD1; evidence: experimental, PMID 1881876. Note: The enzymes 5,10-methylenetetrahydrofolate dehydrogenase (EC 1.5.1.5), 5,10-methenyltetrahydrofolate cyclohydrolase (EC 3.5.4.9) and 10-formyltetrahydrofolate synthetase (EC 6.3.4.3) catalyze three sequential reactions in the interconversion of one-carbon derivatives of tetrahydrofolate, which are substrates for methionine, thymidylate, and de novo purine syntheses. These enzymes exist in nature both as single enzymes and as different enzyme conjugates [PMID 3053686]. Eukaryotic MTHFD enzymes are trifunctional protein, comprising three domains (D/C/S), catalyzing the three activites, namely methylenetetrahydrofolate dehydrogenase (D), methenyltetrahydrofolate cyclohydrolase (C), and formyltetrahydrofolate synthetase (S). The D/C/S enzyme exists in solution as a dimer [PMID 1881876]. A D/C version of the enzyme, consisting of only two of the three domain, still maintains bifunctional activity and exists as a dimer. This 67 kDa enzyme has been purified as well, and its 3-D structure has been resolved at 1.5 Å resolution [PMID 9519408].
   enzyme: Methenyltetrahydrofolate cyclohydrolase, encoded by MTHFD2L
   enzyme: Formyltetrahydrofolate synthetase, encoded by MTHFD1; located in mitochondrion
4. an N10-formyltetrahydrofolate + H2O => a tetrahydrofolate + formate + H+ (EC 3.5.1.10)
   enzyme: 10-formyltetrahydrofolate hydrolase, encoded by ALDH1L1, ALDH1L2

Genes (5): MTHFD1, MTHFD2, MTHFD2L, ALDH1L1, ALDH1L2

The pathway described above is: formaldehyde oxidation VII (THF pathway)

Identifier: PWY-7909
Pathway class: Formaldehyde Oxidation
Linked pathways: formate -> formate assimilation into 5,10-methylenetetrahydrofolate -> formate oxidation to CO2
Expected taxonomic range: Bacteria
